Timm8a1 (MGI:MGI:1353433)
GO-CAM causal activity model. Organism: Mus musculus.

Other statements:
- Timm8a1 (located in mitochondrion (part of brain)) [high throughput direct assay: PMID 14651853]
- Timm8a1 (located in mitochondrion (part of heart)) [high throughput direct assay: PMID 14651853]
- Timm8a1 (located in mitochondrion (part of liver)) [high throughput direct assay: PMID 14651853]
- Timm8a1 (located in mitochondrion (part of metanephros)) [high throughput direct assay: PMID 14651853]
- Timm8a1 (located in mitochondrion) [high throughput direct assay: PMID 18614015]